class a rhodopsin peptide neuropeptide ff neuropeptide af
Organism: Homo sapiens
Source: GPCRdb, functional category of intercellular communication
Parent category: receptor

Members (2):
1. NPFFR1, NPFFR2